ADNP2 (ADNP homeobox 2)
Signalling relations curated in SPIKE. Organism: Homo sapiens.

- Interacts with: NFYC (Y2H) [PMID 20936779]